APBB3: pathway-derived functional interactions
Reactome functional interaction network. Organism: Homo sapiens.

APBB3 is acted on by [expression control] MAX.